Curated chemical-gene interactions, Comparative Toxicogenomics Database
Organism: Mus musculus

Effects on cell and tissue processes:
- the compound inhibits the reaction [Nickel results in increased membrane lipid catabolic process], in Lung (PMID 8854218)

Compound: N-benzylglucamine dithiocarbamate (MeSH C048763)
